Equation: olivetolate + (2E)-geranyl diphosphate = cannabigerolate + diphosphate
Participants:
- olivetolate: CHEBI:66950; formula C12H15O4, charge -1; SMILES CCCCCc1cc(O)cc(O)c1C(=O)[O-]
- (2E)-geranyl diphosphate [geranyl diphosphate(3−)]: CHEBI:58057; formula C10H17O7P2, charge -3; SMILES CC(C)=CCC/C(C)=C/COP(=O)([O-])OP(=O)([O-])[O-]
- cannabigerolate: CHEBI:66962; formula C22H31O4, charge -1; SMILES CCCCCc1cc(O)c(C/C=C(\C)CCC=C(C)C)c(O)c1C(=O)[O-]
- diphosphate [diphosphate(3−)]: CHEBI:33019; formula HO7P2, charge -3; SMILES O=P([O-])([O-])OP(=O)([O-])O
Reaction SMILES (left to right): CCCCCC1=CC(O)=CC(O)=C1C(=O)[O-].CC(C)=CCC/C(C)=C/COP(=O)([O-])OP(=O)([O-])[O-]>>CCCCCC1=CC(O)=C(C/C=C(\C)CCC=C(C)C)C(O)=C1C(=O)[O-].O=P([O-])([O-])OP(=O)([O-])O
Status: approved, chemically balanced.

Enzymes curated in Swiss-Prot (1 proteins, 1 organisms):
- Cannabis sativa (Hemp) (Marijuana): GOT (A0A455ZJC3; physiological direction left-to-right; experimental; PMID:30814733, PMID:9607329)

Literature: PMID:9607329

Enzyme classification: EC 2.5.1.102, geranylpyrophosphate--olivetolic acid geranyltransferase
Cross-references: MetaCyc RXN-7853; KEGG R10176
Rhea entry RHEA:34127.
